Organism: Nitrosomonas europaea (strain ATCC 19718 / CIP 103999 / KCTC 2705 / NBRC 14298)

Sub-pathway: riboflavin from 2-hydroxy-3-oxobutyl phosphate and 5-amino-6-(D-ribitylamino)uracil
Step 1 of 2: 6,7-dimethyl-8-ribityllumazine synthase, gene ribH (NE2557), UniProt Q82S08, EC 2.5.1.78
  (2S)-2-hydroxy-3-oxobutyl phosphate + 5-amino-6-(D-ribitylamino)uracil = 6,7-dimethyl-8-(1-D-ribityl)lumazine + phosphate + 2 H2O + H(+) [RHEA:26152]
  Evidence for the pathway: by sequence model

Pathway: riboflavin biosynthesis (cofactor biosynthesis) in Nitrosomonas europaea (strain ATCC 19718 / CIP 103999 / KCTC 2705 / NBRC 14298).
